A drug group

Class:
* Anti-allergic agent
* DG01557  Histamine receptor antagonist
* DG01482  Histamine receptor H1 antagonist

This drug group is Phenindamine.
KEGG drug group DG01110

Members:
* D08353  Phenindamine (INN)
* D02148  Phenindamine tartrate (USAN)

Comment:
* ATC code: R06AX04
